GPI-anchor transamidase complex
Organism: Saccharomyces cerevisiae S288C
Complex Portal accession: CPX-1275
Also called: GPIT complex; GPI transamidase complex; Glycosylphosphatidylinositol transamidase complex
Assembly: Heterodecamer

Transamidase enzyme complex that transfers the glycosylphosphatidylinositol (GPI) lipid to the newly made GPI protein in the endoplasmic reticulum, replacing the C-terminal GPI attachment signal peptide of a protein with the lipid. GPI is a complex glycolipid with a core structure, phosphoethanolamine-6-mannose-alpha1,2-mannose-alpha1,6-mannose-alpha1,4-glucosamine-alpha1,6-inositol-phospholipid that functions as a membrane anchor for many cell surface proteins.

Gene Ontology: endoplasmic reticulum membrane (GO:0005789); fungal-type cell wall organization (GO:0031505); GPI-anchor transamidase activity (GO:0003923); GPI-anchor transamidase complex (GO:0042765); attachment of GPI anchor to protein (GO:0016255)

Components:
1. GPI16 (GPI transamidase component GPI16, UniProt P38875), 2 copies
2. GAA1 (GPI transamidase component GAA1, UniProt P39012), 2 copies
3. GAB1 (GPI transamidase component GAB1, UniProt P41733), 2 copies
4. GPI8 (GPI-anchor transamidase, UniProt P49018), 2 copies
5. GPI17 (GPI transamidase component GPI17, UniProt Q04080), 2 copies

EC: 3
Evidence: biological system reconstruction evidence based on inference from background scientific knowledge used in manual assertion (ECO:0005547)
References: PMID 23135325, PMID 28374821, PMID 16859984, PMID 15003443